AMP biosynthesis via salvage pathway in Vibrio cholerae serotype O1 (strain ATCC 39541 / Classical Ogawa 395 / O395)

Class: Purine metabolism

Sub-pathway: AMP from ADP
Step 1 of 1: Adenylate kinase, gene adk (VC0395_A0507), UniProt A5F2U0, EC 2.7.4.3
  AMP + ATP = 2 ADP [RHEA:12973]
  Location: Cytoplasm
  Function: Catalyzes the reversible transfer of the terminal phosphate group between ATP and AMP. Plays an important role in cellular energy homeostasis and in adenine nucleotide metabolism.
  Evidence for the pathway: by sequence model

Sub-pathway: AMP from adenine
Step 1 of 1: Adenine phosphoribosyltransferase, gene apt (VC0395_A0571), UniProt A5F2N2, EC 2.4.2.7
  AMP + diphosphate = 5-phospho-alpha-D-ribose 1-diphosphate + adenine [RHEA:16609]
  Location: Cytoplasm
  Function: Catalyzes a salvage reaction resulting in the formation of AMP, that is energically less costly than de novo synthesis.
  Evidence for the pathway: by sequence model
